Relations of Homo sapiens DHODH in Comparative Toxicogenomics Database, through Pathway Commons
Pathway Commons computed the links between genes from records about chemicals. Many just mean that two genes share a chemical or a treatment in the cited papers.

DHODH controls consumption of dihydroorotic acid.
DHODH has its expression controlled by PON1 [PMID 21673326].
DHODH is affected by 1,4-naphthoquinone [PMID 10658902]; 17beta-estradiol [PMID 31614463]; Arsenic [PMID 25304211]; N(alpha)-methyl-L-tryptophan [PMID 31054353]; Resveratrol [PMID 23557933]; Vitamin E [PMID 19244175]; aflatoxin B1 [PMID 27153756]; all-trans-retinoic acid [PMID 23724009, 33167477]; atovaquone [PMID 10658902]; benzo[a]pyrene [PMID 20064835, 27901495]; bisphenol A [PMID 33376534]; brequinar [PMID 9776318, 9802339, 10658902]; celastrol [PMID 27374097]; copper(II) sulfate [PMID 19549813]; dioxygen [PMID 26516004]; formaldehyde [PMID 23649840]; ivermectin [PMID 32959892]; juglone [PMID 10658902]; lapachol [PMID 10658902]; lawsone [PMID 10658902]; lead(0) [PMID 22313790]; leflunomide [PMID 9802339, 19751817]; methyl methanesulfonate [PMID 23649840]; naphthazarin [PMID 10658902]; paracetamol [PMID 21420995, 25704631, 29067470].
DHODH is affected by perfluorononanoic acid [PMID 32588087]; plumbagin [PMID 10658902]; polyporic acid [PMID 10658902]; teriflunomide [PMID 9776318, 9802339, 11248707, 19174558, 29427785]; ubiquinones [PMID 11248707]; urethane [PMID 28818685].